MAPK4 (Homo sapiens): relations recorded in Comparative Toxicogenomics Database

MAPK4 is affected by 17beta-estradiol [PMID 21185374]; N-methyl-N'-nitro-N-nitrosoguanidine [PMID 12634122]; Resveratrol [PMID 23557933]; aflatoxin B1 [PMID 30157460]; all-trans-retinoic acid [PMID 23724009]; atrazine [PMID 22378314]; benzo[a]pyrene [PMID 27901495]; bisphenol A [PMID 28505145, 31601247]; butanal [PMID 26079696]; cadmium dichloride [PMID 12634122]; dichromium trioxide [PMID 12634122]; flame retardant [PMID 27219277]; fulvestrant [PMID 31601247]; lead diacetate [PMID 12634122]; ochratoxin A [PMID 29098329]; permethrin [PMID 37047231]; propanal [PMID 26079696]; sodium arsenite [PMID 12634122]; sulforaphane [PMID 31838189]; sunitinib [PMID 31533062]; valproic acid [PMID 29154799, 29501571].